MNXR168095: [amino group carrier protein]-gamma-(L-lysyl)-L-glutamate aminotransferase

Reaction: [amino-group carrier protein]-C-terminal-N-(1-carboxy-5-oxopentan-1-yl)-L-glutamine + L-glutamate = [amino-group carrier protein]-C-terminal-gamma-(L-lysyl)-L-glutamate + 2-oxoglutarate
Not balanced or not checked.
EC numbers: 2.6.1.118 ([amino group carrier protein]-gamma-(L-lysyl)-L-glutamate aminotransferase)

The same reaction in each source database:
- Rhea 41952: [amino-group carrier protein]-C-terminal-gamma-(L-lysyl)-L-glutamate + 2-oxoglutarate = [amino-group carrier protein]-C-terminal-N-(1-carboxy-5-oxopentan-1-yl)-L-glutamine + L-glutamate
